Dual regulatory effects of TRAP1 on the mitochondrial apoptotic pathway
The Mitochondrial Chaperone TRAP1 as a Candidate Target of Oncotherapy. Shulan Xie, et al. Front Oncol. 2020;10:585047. PMC7870996, F1

The dual regulatory effects of TRAP1 on the mitochondrial apoptotic pathway.

Candidate Homo sapiens genes, from OCR of the figure and alias matching: TNF, TRAP1, CPD, EIF2A, ATF4
Candidate Mus musculus genes, from OCR of the figure and alias matching: Tnf, Trap1, Pd, Cpd, Eif2a, Atf4
